EC 3.4.21.20: cathepsin G

Reaction catalysed:
- Specificity similar to chymotrypsin C
Comments:
- From azurophil granules of polymorphonuclear leukocytes.
- Belongs to peptidase family S1.
Class: Hydrolases (EC 3.-.-.-) > Acting on peptide bonds (peptidases) (EC 3.4.-.-) > Serine endopeptidases (EC 3.4.21.-)

Swiss-Prot proteins (3 in 3 organisms):
- Homo sapiens (Human): CTSG (P08311)
- Mus musculus (Mouse): Ctsg (P28293)
- Rattus norvegicus (Rat): Ctsg (P17977)
